Organism: Homo sapiens
Location: Peripheral membrane protein; Mitochondrion inner membrane; Matrix side
General function: Involved in catalytic activity
Specific function: This is a component of the ubiquinol-cytochrome c reductase complex (complex III or cytochrome b-c1 complex), which is part of the mitochondrial respiratory chain. The core protein 2 is required for the assembly of the complex
Domains: Peptidase_M16 (PF00675), Peptidase_M16_C (PF05193)

## Associated metabolites
QH2; Ubiquinone-1; Ubiquinone-2

## Gene Ontology
Function: cation binding; metalloendopeptidase activity; endopeptidase activity; ion binding; metal ion binding; binding; catalytic activity; hydrolase activity; transition metal ion binding; zinc ion binding; peptidase activity; peptidase activity, acting on l-amino acid peptides
Process: proteolysis; macromolecule metabolic process; metabolic process; protein metabolic process

## References
PMID 14702039, PMID 15489334, PMID 18187866, PMID 16959974, PMID 2547763

Protein: Cytochrome b-c1 complex subunit 2, mitochondrial (gene UQCRC2, UniProt P22695, HMDBP00985, locus 16p12); also called Complex III subunit 2, Core protein II, Ubiquinol-cytochrome-c reductase complex core protein 2